Pathway figure: Spring-embedded network linking s and promoters via their interactions
Paper: Promoter-Based Integration in Plant Defense Regulation. Baohua Li, et al. Plant Physiol. 2014 Dec;166(4):1803-1820. PMC4256871, F5

Caption: Spring-embedded network linking s and promoters via their interactions. A network of promoter to interactions as generated using a spring-embedded approach is shown. This approach leads to s or promoters with more interactions being present in the center of the diagram and less connected ones being more distal. Only promoters or s showing three or more interactions were included in the analysis, and the Ward algorithm was used for clustering. s chosen to validate in mutant analysis are shown in dark gray, whereas the other s are in light gray. Purple shows s that are known and validated to control aliphatic accumulation. Circles show genes present only as the , squares are genes present only as promoters, and diamonds are present as both a and promoter. The promoters are color coded as shown in based on their pathway membership as follows: indolic s are pink, aliphatic regulatory genes are purple, and aliphatic peripheral genes are red. The aliphatic biosynthetic genes are parsed into the core pathway (green), elongation (blue), modifying (yellow), and seed specific (orange) to visualize regulation along the linear model of the pathway. s that validated by mutant analysis are shown in gray with the intensity showing the fraction of aliphatic phenotypes that validated from light gray to dark gray. s with a black N are those that were tested but had no significant phenotypic effect on accumulation.
